Possible Homo sapiens genes, matched automatically to the figure's text: NTM

Caption: A central role of AOX in the multifaceted and intertwined biological processes during floral thermogenesis of M. denudata. When an increase of AOX activity produces remarkable heat in the major themogenic tissue gynoecium, the flower enters the TM stage. Meanwhile, the increased activity of AOX respiration pathway leads to a higher flux rate of the TCA cycle, which supplies more citrate to floral VOC biosynthesis. Due to the heat produced by AOX activity and a change in the cell wall property, including a decrease in lignin content, floral VOCs get emitted from the gynocecium cells to the air. There is a structural change in the cells during thermogenesis, which results in more intercellular space and promotes VOC release. Thus, the AOX plays a central role in coupling heat production and floral odor production and emission in thermogenic plants.
Paper: Heat production and volatile biosynthesis are linked via alternative respiration in Magnolia denudata during floral thermogenesis. Ruohan Wang, et al. Front Plant Sci. 2022;13:955665. PMC9614359, F4
Pathway figure: Heat production and volatile biosynthesis are linked via alternative respiration in Magnolia denudata during floral thermogenesis
